Candidate Homo sapiens genes, from OCR of the figure and alias matching: EGF, TAM, EGFR, DLC1, TF

Caption: Signaling Pathway of Estrogen Receptor. Estrogen can cross the plasma membrane, where it interacts with intracellular ER and ER to affect DNA directly. The GPER1 and/or ER and ER can interact with estrogen to cause it, to activate intracellular signaling cascades as an alternative. Estrogen-mediated signaling events can be classified as genomic and non-genomic due to differences in the cellular and molecular processes regulating gene expression, in which estrogen-receptor complexes can bind to DNA directly or indirectly. The migration of estrogen-receptor complexes into the cell nucleus and direct contact with chromatin at particular DNA sequences known as estrogen response elements are two examples of genomic impacts (EREs). More than one-third of human genes controlled by estrogen receptors are reported to lack ERE sequence elements, although EREs have been found in multiple gene promoters and regulatory regions. Contrarily, non-genomic impacts entail the indirect control of gene expression via a range of intracellular signaling occasions. Below is a description of the known ways through which estrogens regulate both genomic and non-genomic aspects of gene expression.
Paper: Estrogens and the risk of breast cancer: A narrative review of literature. Khayry Al-Shami, et al. Heliyon. 2023 Sep;9(9):e20224. PMC10559995, F1
Pathway figure: Signaling Pathway of Estrogen Receptor
